Organism: Homo sapiens
Assembly: Heterotetramer

Components:
1. RBX1 (E3 ubiquitin-protein ligase RBX1, UniProt P62877), 1 copy
2. SKP1 (S-phase kinase-associated protein 1, UniProt P63208), 1 copy
3. CUL1 (Cullin-1, UniProt Q13616), 1 copy
4. FBXO34 (F-box only protein 34, UniProt Q9NWN3), 1 copy

EC: 2.3.2.32
PDB structures: 1LDJ
Evidence: biological system reconstruction evidence based on inference from background scientific knowledge used in manual assertion (ECO:0005547)
References: PMID 34445249, PMID 15520277, PMID 33842473

Complex: SCF E3 ubiquitin ligase complex, FBXO34 variant
Complex Portal accession: CPX-7975
Also called: SCF-FBXO34 complex; CRL1-FBXO34 complex; SCF-FBX34 complex

E3 ubiquitin ligase which catalyzes the transfer of ubiquitin from an E2 enzyme to a substrate bound to a substrate receptor by promoting the formation of an isopeptide bond between the Ub carboxy-terminus and specific lysine side chains on the substrate. SCF-FBXO34 target proteins include the cyclin CCNB1 (P14635), a component of the maturation promoting factor (CPX-2007), thus regulating both the G2/M transition and anaphase entry in meiotic oocytes.

Properties: The cullin protein (CUL1) acts as an assembly factor that provides a scaffold for assembly of a RING box-domain protein (RBX1), the adaptor protein (SKP1) and a substrate receptor. CUL1 consists of an N-terminal helical region that adopts a long stalk-like structure and binds the SKP1-F box protein, and a C-terminal globular domain that binds RBX1. CUL1 binds the SKP1-F box protein complex through the N-terminal portion of its first cullin repeat interacting with both SKP1 and the F-box motif

Gene Ontology: SCF ubiquitin ligase complex (GO:0019005); SCF-dependent proteasomal ubiquitin-dependent protein catabolic process (GO:0031146); ubiquitin binding (GO:0043130); ubiquitin protein ligase activity (GO:0061630)